MNXR164444: reaction in the MetaNetX namespace

Reaction: D-galactose (MNXM1108176) + L-rhamnopyranose (MNXM1364300) + L-arabinofuranose (MNXM730692) + aldehydo-D-galacturonate (MNXM736226) = a rhamnogalacturonan type I (MNXM740403)
Not balanced or not checked.
Compounds:
- D-galactose (MNXM1108176; chebi:4139), C6H12O6, charge 0, SMILES OC[C@H]1OC(O)[C@H](O)[C@@H](O)[C@H]1O
- L-rhamnopyranose (MNXM1364300; chebi:62346), C6H12O5, charge 0, SMILES C[C@@H]1OC(O)[C@H](O)[C@H](O)[C@H]1O
- L-arabinofuranose (MNXM730692; chebi:6178), C5H10O5, charge 0, SMILES OC[C@@H]1OC(O)[C@H](O)[C@H]1O
- aldehydo-D-galacturonate (MNXM736226; chebi:12952), C6H9O7, charge -1, SMILES O=C[C@H](O)[C@@H](O)[C@@H](O)[C@H](O)C(=O)[O-]
- a rhamnogalacturonan type I (MNXM740403; metacycM:Rhamnogalacturonans-I), C24H34O21*2, charge -2, SMILES [*]O[C@@H]1O[C@@H](C)[C@H](O)[C@@H](O)[C@H]1O[C@H]1O[C@H](C(=O)[O-])[C@H](O[C@@H]2O[C@@H](C)[C@H](O)[C@@H](O)[C@H]2O[C@H]2O[C@H](C(=O)[O-])[C@H](O[*])[C@H](O)[C@H]2O)[C@H](O)[C@H]1O

The same reaction in each source database:
- MetaCyc RXN-19759: a rhamnogalacturonan type I => D-galacturonate + L-rhamnopyranose + D-galactopyranose + L-arabinofuranose
